# acifran
Type: synthetic organic

Targets:
1. HCA2 receptor [HCAR2] (agonist, full agonist; pEC50 5.7-5.9; human; PMID 12522134, 16389067, 17358052, 15929991)
2. HCA3 receptor [HCAR3] (agonist, full agonist; pEC50 4.7-5.2; human; PMID 12522134, 16389067, 17358052, 15929991)